L-tryptophan:oxygen 2'-oxidoreductase (side-chain-cleaving)
KEGG reaction R00681

## Equation
L-Tryptophan + Oxygen <=> (Indol-3-yl)glycolaldehyde + Ammonia + CO2

## Compounds
Oxygen (C00007, O2)
CO2 (C00011, CO2)
Ammonia (C00014, NH3)
L-Tryptophan (C00078, C11H12N2O2)
(Indol-3-yl)glycolaldehyde (C03230, C10H9NO2)

## Substrate-product pairs
L-Tryptophan / (Indol-3-yl)glycolaldehyde (RC00357)

## Pathways
Tryptophan metabolism (map00380)
Metabolic pathways (map01100)

## Enzymes
tryptophan 2'-dioxygenase (EC 1.13.99.3)

## Cross-references
RHEA: 22623
